bufotalin
Mus musculus, Comparative Toxicogenomics Database, MeSH C004600

Bufotalin results in decreased secretion of protein:
- Ifng, Il10, Il17a, Il1b, Il22, Il6, Tnf (PMID 31950221)

Interactions in context:
- bufotalin inhibits the reaction [Bleomycin results in increased expression of CCN2 protein] (PMID 38158113)
- bufotalin inhibits the reaction [Bleomycin results in increased expression of IL10 protein] (PMID 38158113)
- bufotalin inhibits the reaction [Ovalbumin results in increased secretion of IL10 protein] (PMID 36455750)
- bufotalin inhibits the reaction [Bleomycin results in increased expression of IL13 protein] (PMID 38158113)
- bufotalin inhibits the reaction [Bleomycin results in increased expression of IL1B protein] (PMID 38158113)
- bufotalin inhibits the reaction [Ovalbumin results in increased secretion of IL1B protein] (PMID 36455750)
- bufotalin inhibits the reaction [Bleomycin results in increased expression of TGFB1 protein] (PMID 38158113)

Effects on cell and tissue processes:
- bufotalin inhibits the reaction [[Ovalbumin results in increased histamine secretion involved in inflammatory response] which results in increased secretion of Histamine], in Serum (PMID 36455750)
- bufotalin results in increased negative regulation of T-helper 17 type immune response, in Spleen, Lymph Nodes (PMID 31950221)
- bufotalin inhibits the reaction [Ovalbumin results in increased production of molecular mediator involved in inflammatory response], in Lymph Nodes, T-Lymphocytes, Regulatory, Serum (PMID 36455750)
- bufotalin inhibits the reaction [Ovalbumin affects regulation of regulatory T cell differentiation], in Lymph Nodes, T-Lymphocytes, Regulatory (PMID 36455750)
